Organism: Homo sapiens
Copies in the complex: 2

## Reactions catalysed
Acetaminophen + Phosphoadenosine phosphosulfate => Paracetamol sulfate + Adenosine 3',5'-diphosphate

## Function
Sulfotransferase that utilizes 3'-phospho-5'-adenylyl sulfate (PAPS) as sulfonate donor to catalyze the sulfate conjugation of phenolic monoamines (neurotransmitters such as dopamine, norepinephrine and serotonin) and phenolic and catechol drugs.

Enzyme or complex: Sulfotransferase 1A3/1A4 (SULT1A3, UniProt P50224)